cysteine racemase
KEGG reaction R00903

[Equation]
L-Cysteine <=> D-Cysteine

[Compounds]
- L-Cysteine (C00097, C3H7NO2S)
- D-Cysteine (C00793, C3H7NO2S)

[Substrate-product pairs]
- L-Cysteine / D-Cysteine (RC00302)

[Pathways]
- Cysteine and methionine metabolism (map00270)
- D-Amino acid metabolism (map00470)
- Metabolic pathways (map01100)

[Enzymes]
- amino-acid racemase (EC 5.1.1.10)

[Orthologs]
- amino-acid racemase (racX, ygeA, K25316): E. coli ygeA
- amino-acid racemase (alr, bsrV, K25317)

[Cross-references]
- RHEA: 59275
